Automatic matches of the figure's words to Homo sapiens gene names (unchecked): MYC, HIF1A, TP53, BAX, BCL2

Caption: General summary of altered mitochondrial functions in cancer cell life and death. a In normal non-transformed cells glucose is mainly metabolized through the glycolysis pathway and the resulting pyruvate enters the mitochondrial TCA cycle, producing reduced equivalents that are fed into the ETC to generate ATP with high efficiency through the OXPHOS. Antioxidant defenses and coupled respiration through OXPHOS maintain low levels of mitochondrial ROS. b Normal cells are sensitive to apoptotic stimuli triggered by different stresses that finally converge in BAK/BAX activation and MOMP with subsequent release of cytochrome c into the cytosol, stimulating the formation of the apoptosome and apoptotic cell death. c In cancer cells gain-of-function of oncogenes and loss-of-function of tumor suppressor genes (such as MYC, HIF1α and TP53) results in altered metabolism, exemplified by the Warburg effect, characterized by high glucose consumption rates. Glucose is degraded through glycolysis to obtain biosynthetic intermediates and the resulting pyruvate is reduced to lactate to generate ATP. In this scenario, mitochondrial TCA is diverted to generate biosynthetic intermediates, which is accompanied by low OXPHOS activity and increased mitochondrial ROS production. NRF2 is upregulated in cancer cells to counteract ROS and permits cancer cells to withstand its deleterious effects. d Cancer cells, through the overexpression of anti-apoptotic proteins or inactivation of pro-apoptotic proteins, counteract the action of BAX/BAK and evade MOMP formation. Besides this effect, mitochondrial cholesterol loading shields mitochondrial membrane, impairing BAK/BAX oligomerization in MOM and subsequent MOMP formation and represents an additional mechanism of cell death resistance in tumor cells
Paper: Mitochondria, cholesterol and cancer cell metabolism. Vicent Ribas, et al. Clin Transl Med. 2016;5:22. PMC4960093, F3
Pathway figure: General summary of altered mitochondrial functions in cancer cell life and death
